nolatrexed
Homo sapiens, Comparative Toxicogenomics Database, MeSH C099178

Nolatrexed results in decreased activity of protein:
- TYMS (PMID 17339891)

Interactions in context:
- TP53 protein affects the susceptibility to nolatrexed (PMID 17339891)
- TYMS protein affects the susceptibility to nolatrexed (PMID 17339891)
